# Ganglioside Fuc-GA1(d18:0)

SwissLipids class SLM:000758356.
Synonyms: alpha-L-fucosyl-(1->2)-beta-D-galactosyl-(1->3)-N-acetyl-beta-D-galactosaminyl-(1->4)-beta-D-galactosyl-(1->4)-beta-D-glucosyl-(1<->1')-ceramide(d18:0)
Parent class: alpha-L-fucosyl-(1->2)-beta-D-galactosyl-(1->3)-N-acetyl-beta-D-galactosaminyl-(1->4)-beta-D-galactosyl-(1->4)-beta-D-glucosyl-(11')-ceramide
Formula: C51H91N2O27R
SMILES: O[C@H]1[C@H](O[C@@H](O[C@@H]2[C@H]([C@H](O[C@@H]3[C@H](O)[C@H]([C@H](O[C@@H]4[C@H](O[C@@H](OC[C@@H]([C@@H](CCCCCCCCCCCCCCC)O)NC(=O)*)[C@@H]([C@H]4O)O)CO)O[C@@H]3CO)O)O[C@H](CO)[C@@H]2O)NC(C)=O)[C@@H]([C@H]1O)O[C@@H]5O[C@H]([C@H]([C@H]([C@@H]5O)O)O)C)CO
ChEBI: CHEBI:141624
Lipid structures in the class: 85